Automatic matches of the figure's words to Homo sapiens gene names (unchecked): 107966124, COL1A1, COL1A2, COL3A1

Caption: The biosynthetic pathway for the fibrillar collagens expressed in skin, identifying steps that are affected in different forms of EDS. (I) Collagen gene transcription is highly regulated, but haploinsufficiency for COL5A1 is uncompensated and leads to a reduction in COL5A1 mRNA and α1(V) procollagen chains. This accounts for 30–50% of classical EDS cases. (II) Many proline and lysine residues in the translated procollagen chains are hydroxylated by lysyl- and proline hydroxylases. Hydroxylation is essential for subsequent crosslinking and lysyl-hydroxylase deficiency causes the kyphoscoliosis form of EDS. (III) Procollagen α-chains are assembled into trimers within the rough endoplasmic reticulum (RER). Mutations in COL3A1 that interrupt the triple helical structure prevent normal processing and secretion of collagen III, causing the vascular form of EDS. (IV) In the ECM, the NH2- and COOH-terminal propeptides are cleaved by specific peptidases. Dominant mutations in COL1A1 and COL1A2 can prevent cleavage and cause arthrochalasia, while recessive loss of the N-procollagen peptidase cause dermatosparaxis. (V) Collagen molecules self-assemble into heterotypic fibrils. Dominant-negative mutations in COL5A1 and COL5A2 alter fibril assembly and cause some cases of classical EDS. (VI) Collagen fibrils are deposited in tissue-specific arrangements in close association with many fibril-associated proteins and proteoglycans. Because new fibrils are laid down in close association with the fibroblast cell membrane, interactions between the fibril and the cell are important and may involve direct interaction with collagens and/or matricellular proteins, including tenascin-X (TNX).
Paper: The Ehlers-Danlos syndrome: on beyond collagens. Jau-Ren Mao, et al. J Clin Invest. 2001 May 1;107(9):1063-1069. PMC209288, F1
Pathway figure: The biosynthetic pathway for the fibrillar collagens expressed in skin, identifying steps that are affected in different forms of EDS
